1-heptadecanoyl-sn-glycero-3-phosphate (cpd40482) in ModelSEED biochemistry

formula C20H39O7P, charge -2; SMILES CCCCCCCCCCCCCCCCC(=O)OC[C@@H](O)COP(=O)([O-])[O-]; InChIKey AXKVUJMUBAXXKG-LJQANCHMSA-L

Synonyms: (2R)-3-(heptadecanoyloxy)-2-hydroxypropyl phosphate

ChEBI 74554

Consumed in:
- Oleoyl-CoA + 1-heptadecanoyl-sn-glycero-3-phosphate <=> CoA + 1-heptadecanoyl-2-(9Z)-octadecenoyl-sn-glycero-3-phosphate (rxn50619)
- Arachidonyl-CoA + 1-heptadecanoyl-sn-glycero-3-phosphate <=> CoA + 1-heptadecanoyl-2-(5Z,8Z,11Z,14Z)-eicosatetraenoyl-sn-glycero-3-phosphate (rxn51507)
- Lauroyl-CoA + 1-heptadecanoyl-sn-glycero-3-phosphate <=> CoA + 1-heptadecanoyl-2-dodecanoyl-sn-glycero-3-phosphate (rxn51906)
- Myristoyl-CoA + 1-heptadecanoyl-sn-glycero-3-phosphate <=> CoA + 1-heptadecanoyl-2-tetradecanoyl-sn-glycero-3-phosphate (rxn51907)
- strcoa + 1-heptadecanoyl-sn-glycero-3-phosphate <=> CoA + 1-heptadecanoyl-2-octadecanoyl-sn-glycero-3-phosphate (rxn51908)
- Palmitoyl-CoA + 1-heptadecanoyl-sn-glycero-3-phosphate <=> CoA + 1-heptadecanoyl-2-hexadecanoyl-sn-glycero-3-phosphate (rxn51909)